Reaction: n-Octyl-beta-D-Galf-(1->5)-beta-D-Galf + GlfT <-> Enzyme-ligand complex (SABIO-RK)

Mycobacterium tuberculosis: galactofuranosylgalactofuranosylrhamnosyl-N-acetylglucosaminyl-diphospho-decaprenol beta-1,5/1,6-galactofuranosyltransferase (EC 2.4.1.288), glfT2 (O53585). Source: Expression, purification and characterisation of soluble GlfT and the identification of a novel galactofuranosyltransferase Rv3782 involved in priming GlfT-mediated galactan polymerisation in Mycobacterium tuberculosis (PMID 18248822).
  - n-Octyl-beta-D-Galf-(1->5)-beta-D-Galf + GlfT => Enzyme-ligand complex